CCNK
Organism: Homo sapiens
Identifier: O75909
Protein name: Cyclin-K

Regulation collected from pathway and interaction resources:
1. CDK2 (Cyclin-dependent kinase 2) acts on CCNK [HPRD, NetworKIN, PhosphoPoint; PMID 10574912, 9632813, 17570479]
2. CDK18 (Cyclin-dependent kinase 18) acts on CCNK [HPRD, PhosphoPoint, SPIKE; PMID 16189514, 16713569]
3. CDK9 (Cyclin-dependent kinase 9) acts on CCNK [HINT, HPRD, Lit-BM-17, PhosphoPoint; PMID 10574912, 11884399]
4. TP53 (Cellular tumor antigen p53) activates CCNK [SPIKE, Wang; PMID 18431400]
5. FOXP3 (Forkhead box protein P3) regulates transcription of CCNK [HTRIdb; PMID 20554955]
6. TP53 (Cellular tumor antigen p53) induces transcription of CCNK [DoRothEA-A, DoRothEA-reviews, HTRI, HTRIdb, PAZAR, DoRothEA confidence A; PMID 11988847]
7. Small molecules without a cited paper, each acts on CCNK: 3385, 41867 [CancerDrugsDB]
8. Binding partners, no direction known: ATXN1 [HPRD, Lit-BM-17, SPIKE; PMID 16713569]; CCDC85B [HPRD, SPIKE; PMID 16189514]; CDK12 [HINT, InnateDB; PMID 24662513, 26597175, 26659056, 26748711, 27571479, 29266803, 30067358, 32494016, 33945934, 35271311, 37679459, 38016516, 22012619, 22988298]; CDK13 [HINT, InnateDB, IntAct, Lit-BM-17; PMID 26748711, 32707033, 33945934, 33961781, 35271311, 22988298, 26186194]; CEP76 [HPRD, SPIKE; PMID 16189514, 17145710]; DVL3 [HPRD, SPIKE; PMID 16189514, 16713569]; EFEMP2 [HPRD, SPIKE; PMID 16189514, 16713569]; FKBP6 [HPRD, SPIKE; PMID 16189514, 16713569]; HMG20A [HPRD, SPIKE; PMID 16189514, 16713569]; KCNRG [HPRD, SPIKE; PMID 16189514, 16713569]; KRTAP4-12 [HPRD, SPIKE; PMID 16189514, 16713569]; NECAB2 [HPRD, SPIKE; PMID 16189514, 16713569]; RBPMS [HPRD, IntAct, SPIKE; PMID 16189514, 25416956, 16713569]; RFX6 [HPRD, SPIKE; PMID 16189514, 16713569]; RHOXF2 [HPRD, SPIKE; PMID 16189514]; STX11 [HPRD, SPIKE; PMID 16189514, 16713569]; TSC22D4 [HPRD, SPIKE; PMID 16189514, 16713569]; USHBP1 [HPRD, SPIKE; PMID 16189514, 16713569]

Intercellular roles and location: intracellular